Complex: Vcp-Nsfl1c AAA ATPase complex
Organism: Rattus norvegicus
Complex Portal accession: CPX-263
Assembly: Heterononamer

Promotes membrane fusion of nucleus-, endoplasmic reticulum-, and Golgi apparatus-derived membranes.

Properties: MW ~0.72MDa The AAA+ ATPase VCP is essential to a wide range of cellular functions which are regulated by ubiquitination, extracting its substrate proteins from cellular structures or multiprotein complexes in an ATP hydrolysis-dependent process. Substrate-recruiting components determine the specificity of each complex. Six VCP protomers form a homohexamer with two planar ATPase rings stacked on top of each other.

Gene Ontology: VCP-NSFL1C complex (GO:1990730); ATPase activity (GO:0016887); cytoplasm (GO:0005737)

Components:
Nsfl1c (NSFL1 cofactor p47, UniProt O35987), 3 copies
Vcp (Transitional endoplasmic reticulum ATPase, UniProt P46462), 6 copies

Comment: Binding regions taken from crystal PDB:1s3s (PMID:14988733) which is a mixed species complex formed of Nsfl1c(rat):Vcp(mouse). As Nsfl1c and Vcp in mouse and rat are identical evidence for the binding regions can be gained from this structure.
EC: 3.6.4.6
Rhea reactions: RHEA:13065
EMDB maps: 1191, 1192
Evidence: physical interaction evidence used in manual assertion (ECO:0000353); intact:EBI-8303739
References: PMID 18208387, PMID 21914798, PMID 12411482